RSB1 (Sphingoid long-chain base transporter RSB1, Q08417), Saccharomyces cerevisiae S288c

Lipid metabolism enzyme curated in SwissLipids (SLP:000000354). Curated reactions: 2.

1. ATP + octadecasphinganine + H2O => ADP + H+ + phosphate + octadecasphinganine (RHEA:38680)
2. 4-hydroxysphinganine + H2O + ATP => ADP + 4-hydroxysphinganine + phosphate + H+ (RHEA:38688)